Wdr61: innate immunity interactions
Curated in InnateDB. Organism: Mus musculus.

Complex of 291 interactors (physical association; G3bp1 rna, Mug1 rna, Sepsecs rna, Kif24 rna, Rtn3 rna, Tmem210 rna, Bpifb5 rna, Bcas1 rna, Mamld1 rna, 4933411K16Rik rna, Mfge8 rna, Tead3 rna, Cope rna, P4htm rna, Dnttip1 rna, Rab11fip2 rna, Dnajc10 rna, Src rna, Fbxo28 rna, Fstl4 rna, Mrpl15 rna, Zc3h10 rna, Mob3b rna, Mt4 rna, Bdkrb1 rna, Hmox1 rna, 6030452D12Rik rna, Ubr3 rna, Ikbke rna, Ctnna1 rna, Dcaf7 rna, Kndc1 rna, Camk1g rna, Dcaf5 rna, Hira rna, Ranbp2 rna, Kpnb1 rna, Mink1 rna, BC025446 rna, 1700019G17Rik rna, Ddx17 rna, Taar9 rna, Pgf rna, Mapk8ip2 rna, Rps2 rna, Slc25a4 rna, Chid1 rna, Slc25a1 rna, Pycrl rna, Tmprss3 rna, Gm6460 rna, Draxin rna, Tnxb rna, Fus rna, Rangap1 rna, Stk17b rna, Gtpbp6 rna, Fgfr4 rna, Miox rna, 2310061C15Rik rna, Tnrc6c rna, Nlrc5 rna, Epn1 rna, Dlst rna, Neu1 rna, Asb13 rna, Rere rna, Luc7l2 rna, Srsf1 rna, Ccnc rna, Ebf4 rna, Chd4 rna, Mknk2 rna, Hadh rna, Scarf2 rna, 2310036O22Rik rna, Acsf2 rna, Cxcr4 rna, Ddi2 rna, Mtch2 rna, Zfp692 rna, Ifngr2 rna, March6 rna, Rundc3a rna, Snhg3 rna, Kpna2 rna, Sox15 rna, BC005537 rna, Hdac10 rna, Pcsk7 rna, Npm3 rna, Pfkl rna, Gabarap rna, Serpina10 rna, Ddx51 rna, Sdk2 rna, Csnk1g2 rna, Pi4ka rna, Rnf115 rna, Sumo3 rna, Gnpat rna, Masp2 rna, Tbrg4 rna, Vamp2 rna, Sdf2l1 rna, Alg9 rna, Cth rna, Parvg rna, Tssk5 rna, Sh3rf1 rna, Zranb2 rna, Sec24c rna, Recql5 rna, Psmd6 rna, Parl rna, Rsl24d1 rna, Rnf5 rna, Mdn1 rna, Rab4b rna, Rexo1 rna, Thumpd3 rna, Atp13a2 rna, Pou2af1 rna, Timm23 rna, Chd3 rna, Tmbim6 rna, Ifrd2 rna, Srsf5 rna, Gnas rna, Smg5 rna, Hnrnpab rna, Mal rna, Pex19 rna, Srpr rna, Rnf4 rna, Olfr1163 rna, Traf2 rna, Bap1 rna, Aspa rna, Shisa5 rna, Acaca rna, Ddx50 rna, Olfr684 rna, Rbx1 rna, Coq6 rna, Dtnb rna, Eif4g1 rna, Morc2a rna, Opn5 rna, Anapc2 rna, Lrrc33 rna, Rabggtb rna, Pdia6 rna, Tcf3 rna, Glt8d1 rna, Wdr61 rna, Inhbb rna, Adnp2 rna, Ilf3 rna, Ubp1 rna, Ranbp3 rna, R3hdm1 rna, Mcm7 rna, Xrn2 rna, Hiat1 rna, Mcm4 rna, Pa2g4 rna, P2rx4 rna, Dand5 rna, Slc29a1 rna, Elovl1 rna, Ccna2 rna, Rbm38 rna, Dtymk rna, Appbp2 rna, ORF61 rna, Mef2d rna, Mkrn1 rna, Tkt rna, Ddx49 rna, Dgkz rna, Amy1 rna, Nat10 rna, Ankzf1 rna, Cabin1 rna, Ptp4a2 rna, Lactb2 rna, Pml rna, Imp3 rna, Polr2d rna, Bst2 rna, Emd rna, 2010204K13Rik rna, D4Wsu53e rna, Lrrc71 rna, Rcl1 rna, Arhgap23 rna, Ahcy rna, Bhlhe40 rna, Cyb5r1 rna, Bag3 rna, Ivns1abp rna, Lphn1 rna, Ak2 rna, Spcs3 rna, Tug1 rna, Nedd8 rna, B4galt1 rna, Pitpnm2 rna, 2410001C21Rik rna, Actc1 rna, Rasal1 rna, Rnf123 rna, TDPOZ1 rna, 1300001I01Rik rna, Xrcc6bp1 rna, Rer1 rna, Cyb5b rna, Pcnp rna, Stmn1 rna, Nup62 rna, Gna11 rna, Ncapd2 rna, Dpp7 rna, Vipas39 rna, Arfgap1 rna, Cd72 rna, Mll2 rna, Klhdc2 rna, Mll3 rna, Rmnd1 rna, 2810008D09Rik rna, Wdr77 rna, Slc35c2 rna, Tlk2 rna, Pdcd6 rna, Irf3 rna, Rgl2 rna, Rrnad1 rna, Clk1 rna, BC005624 rna, Zcchc17 rna, Fermt3 rna, Dync1li1 rna, Ing4 rna, Ace rna, Mettl22 rna, Tef rna, Dnaja3 rna, Pafah1b3 rna, Pdcd11 rna, Atp2a1 rna, Sall1 rna, Ctsa rna, Atg4d rna, Rbm6 rna, Slc25a12 rna, Psmb7 rna, Dctn2 rna, Ino80 rna, Chtop rna, Fbxl3 rna, Bmi1 rna, Csnk1d rna, Arl1 rna, Clcn4-2 rna, Tuba3a rna, Oxct1 rna, Trim25 rna, Tbc1d23 rna, Pnp rna, Mbtd1 rna, Trim11 rna, Akt3 rna, Kif1c rna, Prpsap1 rna, Smap2 rna, Larp1 rna, Olfr456 rna, Supt4h1 rna, Spata2 rna, Uhrf1bp1l rna, Sae1 rna). rna immunoprecipitation, B cell, spleen, PMID 23553835